EPHA2: pathway-derived functional interactions
Reactome functional interaction network. Organism: Homo sapiens.

EPHA2 acts on [activation] ARF6, ARHGAP35, BCAR1, CBL, PTK2, RAC1, RHOA.
EPHA2 is acted on by [activation, same complex, same reaction, shared input] SRC.
EPHA2 is acted on by [activation, same reaction] BLK, FGR, FYN, HCK, LCK, LYN, YES1.
EPHA2 is acted on by [activation] CDH1, CTNNA1, CTNNB1, CTNND1.
EPHA2 is acted on by [expression control] TP53.
EPHA2 is functionally linked, without direction, to [same complex, same reaction, shared input] GIT1.
EPHA2 is functionally linked, without direction, to [same complex, shared input] ACP1, EFNA1, EFNA2, EFNA3, EFNA4, EFNA5, GRB2, NCK1, NGEF, PIK3CA, PIK3R1, SHC1, TIAM1, VAV2, VAV3.
EPHA2 is functionally linked, without direction, to [same complex] ADAM10.
EPHA2 is functionally linked, without direction, to [shared input] EFNB1, EFNB2, EFNB3, EPHA1, EPHA10, EPHA3, EPHA4, EPHA5, EPHA6, EPHA7, EPHA8, EPHB1, EPHB2, EPHB3, EPHB4, EPHB6.